Reaction: 3'-phospho-5'-adenylyl sulfate:[chondroitin]-4-O-sulfo-N-acetyl-D-galactosamine 6-O-sulfotransferase
KEGG reaction R10869

[Equation]
3'-Phosphoadenylyl sulfate + Chondroitin 4-sulfate <=> Adenosine 3',5'-bisphosphate + Chondroitin 4,6-sulfate

[Compounds]
  3'-Phosphoadenylyl sulfate (C00053, C10H15N5O13P2S)
  Adenosine 3',5'-bisphosphate (C00054, C10H15N5O10P2)
  Chondroitin 4-sulfate (C00634, (C14H21NO14S)n)
  Chondroitin 4,6-sulfate (C20907, (C14H21NO17S2)n)

[Substrate-product pairs]
  3'-Phosphoadenylyl sulfate / Adenosine 3',5'-bisphosphate (RC00007)
  Chondroitin 4-sulfate / Chondroitin 4,6-sulfate (RC00134)

[Enzymes]
  N-acetylgalactosamine 4-sulfate 6-O-sulfotransferase (EC 2.8.2.33)

[Orthologs]
  N-acetylgalactosamine 4-sulfate 6-O-sulfotransferase (CHST15, K08106): human CHST15

[Cross-references]
  RHEA: 54303
